# ABL1-BCR-MAP2K1-MAP2K2 complex

Organism: Homo sapiens
Source: CORUM
Cell line: K562-R, LAMA84-R, AR230-R and KCL22 cell lines; human bone marrow or peripheral blood cells
Purification: coimmunoprecipitation; western blot
Reference: PMID 37386079

MEK1/2 regulate the activity and subcellular localization of ABL1 in Ph+ leukemic cells. They can influence not only the activity of ABL1 but also its cytoplasmic-nuclear trafficking and regulate normal BCR and ABL1 tumor-suppressor functions to dictate arsenic trioxide (ATO) response in tyrosine kinase inhibitor (TKI)-resistant Ph+ leukemia. Under basal conditions, MEK1/2 form a tetrameric complex with BCR and ABL1. Such tetrameric complexes are susceptible to pharmacological blockade of MEK1/2 function also in the absence of BCR-ABL1 fusion gene (PMID: 37386079).

Subunits (4):
- MAP2K2 (mitogen-activated protein kinase kinase 2): Dual specificity mitogen-activated protein kinase kinase 2; 1 copies
- ABL1 (ABL proto-oncogene 1, non-receptor tyrosine kinase): Tyrosine-protein kinase ABL1; 1 copies
- MAP2K1 (mitogen-activated protein kinase kinase 1): Dual specificity mitogen-activated protein kinase kinase 1; 1 copies
- BCR (BCR activator of RhoGEF and GTPase): Breakpoint cluster region protein; 1 copies

Synonyms: MEK1/2-BCR-ABL1 heterotetramer
Functions: protein tyrosine kinase activity; mitogen-activated protein kinase kinase binding; protein tyrosine kinase binding
Drugs: BCR-ABL kinase domain inhibition can be used to treat chronic myeloid leukemia. The inhibitors such as imatinib, dasatinib and nilotinib are effective drugs but are resistant to some BCR-ABL mutations. The pan-BCR-ABL kinase inhibitor ponatinib exhibits potent activity against native, T315I, and all other clinically relevant mutants, and showed better inhibition than the previously known inhibitors (PMID: 24236021). Mirdametinib is a highly specific MEK1/2 inhibitor (MEKi) (PMID: 37386079).
